MNXR168881: reaction in the MetaNetX namespace

Reaction: 5alpha-cholest-8,14-dien-3beta-ol (MNXM146987) + H(+) (MNXM1) + NADPH (MNXM738702) = 5alpha-cholest-8-en-3beta-ol (MNXM2494) + NADP(+) (MNXM5)
Mass and charge balanced.

The same reaction in each source database:
- Rhea 46456: 5alpha-cholest-8,14-dien-3beta-ol + NADPH + H(+) = 5alpha-cholest-8-en-3beta-ol + NADP(+)
